# Monocyte-derived dendritic cells (MDDC)
Organism: Homo sapiens
Source: UniProt tissue, tissue

Members (2):
LRRC25, SCIMP